A lipid-related gene of Danio rerio (LIPID MAPS Proteome Database).

Similarity: Belongs to the nuclear hormone receptor family.
Similarity: Belongs to the nuclear hormone receptor family. NR3 subfamily.
Similarity: Contains nuclear receptor DNA-binding domain.
Subcellular Location: Nucleus .
GO function: sequence-specific DNA binding (IEA); sequence-specific DNA binding transcription factor activity (IEA); steroid binding (IEA); steroid hormone receptor activity (IEA); zinc ion binding (IEA)
GO process: transcription, DNA-templated (IEA)
GO component: nucleus (IEA)
Domains: Nuclear hormone receptor, ligand-binding; Nuclear hormone receptor, ligand-binding, core; Oestrogen receptor/oestrogen-related receptor; Oestrogen-related receptor; Steroid hormone receptor; Zinc finger, NHR/GATA-type; Zinc finger, nuclear hormone receptor-type

The entry described above is esrrgb, estrogen-related receptor gamma b (Danio rerio).